Organism: Homo sapiens

Regulation collected from pathway and interaction resources:
ZNF774 (Zinc finger protein 774) activates [this complex] [SIGNOR; PMID 31659254]

Intercellular roles and location: intracellular

Target: CHD3+CHD4+GATAD2A+GATAD2B+HDAC1+HDAC2+MBD3+MTA1+MTA2+MTA3+RBBP4+RBBP7
Identifier: complex of O94776_O95983_Q09028_Q12873_Q13330_Q13547_Q14839_Q16576_Q86YP4_Q8WXI9_Q92769_Q9BTC8